MNXR152172: Glycogen synthase UDPGlc

Reaction: UDP + Glycogen = UDP-alpha-D-glucose
Not balanced or not checked.
Compounds:
- UDP (MNXM1102128; chebi:58223), C9H11N2O12P2, charge -3, SMILES O=C1C=CN([C@@H]2O[C@H](COP(=O)([O-])OP(=O)([O-])[O-])[C@@H](O)[C@H]2O)C(=O)N1
- Glycogen (MNXM738130; biggM:glycogen), C24H42O21, charge 0, SMILES OCC1OC(OC2C(CO)OC(OC3C(CO)OC(OC4C(CO)OC(O)C(O)C4O)C(O)C3O)C(O)C2O)C(O)C(O)C1O
- UDP-alpha-D-glucose (MNXM1364019; chebi:58885), C15H22N2O17P2, charge -2, SMILES O=C1C=CN([C@@H]2O[C@H](COP(=O)([O-])OP(=O)([O-])O[C@H]3O[C@H](CO)[C@@H](O)[C@H](O)[C@H]3O)[C@@H](O)[C@H]2O)C(=O)N1

The same reaction in each source database:
- BiGG GLCS2 (Glycogen synthase UDPGlc): Glycogen C6H10O5 + H+ + UDP C9H11N2O12P2 = UDPglucose
